Betamethasone Valerate
Homo sapiens, Comparative Toxicogenomics Database, MeSH D001624

Betamethasone Valerate results in decreased expression of protein:
- CSF2, IFNG, IL2, IL3, IL4, IL5 (PMID 11407316)
- CD40, CD83, CD86 (PMID 15940147)

Effects on cell and tissue processes:
- Betamethasone Valerate results in increased cell death, in Langerhans Cells (PMID 15940147)
